Guanine nucleotide-binding protein G(I)/G(S)/G(O) subunit gamma-10 (gene GNG10, UniProt P50151, HMDBP08404, locus 9q31.3)

Organism: Homo sapiens
Location: Cell membrane; Lipid-anchor; Cytoplasmic side (Potential)
General function: Involved in signal transducer activity
Specific function: Guanine nucleotide-binding proteins (G proteins) are involved as a modulator or transducer in various transmembrane signaling systems. The beta and gamma chains are required for the GTPase activity, for replacement of GDP by GTP, and for G protein- effector interaction. Interacts with beta-1 and beta-2, but not with beta-3
Domains: G-gamma (PF00631)

Associated metabolites
Guanosine triphosphate; Guanosine diphosphate; Guanosine monophosphate

Gene Ontology
Component: cell part; heterotrimeric g-protein complex; membrane part; extrinsic to plasma membrane; extrinsic to membrane
Function: molecular transducer activity; signal transducer activity
Process: g-protein coupled receptor protein signaling pathway; cell surface receptor linked signaling pathway; signaling pathway; signaling

References
PMID 15489334, PMID 15164053, PMID 7665596